G3BP1 (GTPase activating protein (SH3 domain) binding protein 1)
Signalling relations curated in SPIKE. Organism: Homo sapiens.

Interacts with: CAPRIN1 [PMID 18005740]; PUF60 (IP) [PMID 17353931]; CSK [PMID 15743820]; EIF4E [PMID 18005740]; NME2 (IP) [PMID 17353931]; FYN (IP) [PMID 15743820]; TRAF6 (IP) [PMID 17353931]; LCK (IP) [PMID 15743820]; IKBKE (IP) [PMID 17353931]; ITK (IP) [PMID 15743820]; JAK2 (IP) [PMID 15743820]; EIF4G1 [PMID 18005740]; ULK1 (IP) [PMID 20562859]